D-sorbitol + NADP(+) = L-xylo-3-hexulose + NADPH + H(+)
Rhea reaction RHEA:51552

Left side:
- D-sorbitol [D-glucitol]: CHEBI:17924; formula C6H14O6, charge 0; SMILES OC[C@@H](O)[C@@H](O)[C@H](O)[C@@H](O)CO
- NADP(+) [NADP(3−)]: CHEBI:58349; formula C21H25N7O17P3, charge -3; SMILES NC(=O)c1ccc[n+]([C@@H]2O[C@H](COP(=O)([O-])OP(=O)([O-])OC[C@H]3O[C@@H](n4cnc5c(N)ncnc54)[C@H](OP(=O)([O-])[O-])[C@@H]3O)[C@@H](O)[C@H]2O)c1
Right side:
- L-xylo-3-hexulose: CHEBI:134214; formula C6H12O6, charge 0; SMILES O=C([C@H](O)CO)[C@H](O)[C@@H](O)CO
- NADPH [NADPH(4−)]: CHEBI:57783; formula C21H26N7O17P3, charge -4; SMILES NC(=O)C1=CN([C@@H]2O[C@H](COP(=O)([O-])OP(=O)([O-])OC[C@H]3O[C@@H](n4cnc5c(N)ncnc54)[C@H](OP(=O)([O-])[O-])[C@@H]3O)[C@@H](O)[C@H]2O)C=CC1
- H(+) [hydron]: CHEBI:15378; formula H, charge 1; SMILES [H+]
Reaction SMILES (left to right): OC[C@@H](O)[C@@H](O)[C@H](O)[C@@H](O)CO.NC(=O)C1=CC=C[N+]([C@@H]2O[C@H](COP(=O)([O-])OP(=O)([O-])OC[C@H]3O[C@@H](N4C=NC5=C4N=CN=C5N)[C@H](OP(=O)([O-])[O-])[C@@H]3O)[C@@H](O)[C@H]2O)=C1>>O=C([C@H](O)CO)[C@H](O)[C@@H](O)CO.NC(=O)C1=CN([C@@H]2O[C@H](COP(=O)([O-])OP(=O)([O-])OC[C@H]3O[C@@H](N4C=NC5=C4N=CN=C5N)[C@H](OP(=O)([O-])[O-])[C@@H]3O)[C@@H](O)[C@H]2O)C=CC1.[H+]
Status: approved, chemically balanced.
Cross-references: MetaCyc RXN-12080

Enzymes curated in Swiss-Prot (1 proteins, 1 organisms):
- Trichoderma reesei (strain QM6a) (Filamentous fungus) (Hypocrea jecorina): lxr4, L-xylo-3-hexulose reductase (G0RNA2; experimental; PMID:22654107)

Literature: PMID:22654107
